Organism: Chlorobium phaeobacteroides (strain DSM 266 / SMG 266 / 2430)

Sub-pathway: L-homocysteine from S-adenosyl-L-homocysteine
Step 1 of 1: Adenosylhomocysteinase, gene ahcY (Cpha266_0921), UniProt A1BEZ2, EC 3.13.2.1
  S-adenosyl-L-homocysteine + H2O = L-homocysteine + adenosine [RHEA:21708]
  Cofactors: NAD(+)
  Location: Cytoplasm
  Function: May play a key role in the regulation of the intracellular concentration of adenosylhomocysteine.
  Evidence for the pathway: by sequence model

Pathway: L-homocysteine biosynthesis (amino-acid biosynthesis) in Chlorobium phaeobacteroides (strain DSM 266 / SMG 266 / 2430).
